Organism: Bacillus subtilis 168
Source: SubtiWiki

Genes in order:
1. yaaI (BSU_00170): unknown
2. yaaH (BSU_00160): N-acetylglucosaminidase

Sigma factor: sigB

Operon: yaaI->yaaH operon
